cimbuterol
Homo sapiens, Comparative Toxicogenomics Database, MeSH C583263

Cimbuterol results in increased activity of protein:
- ADRB2 (PMID 34601065)

Effects on cell and tissue processes:
- [cimbuterol results in increased activity of ADRB2 protein] which results in increased positive regulation of CREB transcription factor activity, in HEK293 Cells (PMID 34601065)
